A pathway in Saccharomyces cerevisiae.

Steps of the pathway (the order is not curated; it follows the arrows of the diagram):
1. Sulfate + ATP leads to Adenosine phosphosulfate + pyrophosphate (catalysed by MET3)
2. Adenosine phosphosulfate leads to Sulfite + AMP acceptor (with reduced acceptor)
3. Sulfite + Reduced ferredoxin leads to Sulfide + Oxidized ferredoxin
4. Sulfide + O-acetyl-L-serine leads to L-cysteine + acetate (catalysed by YGR012W (MCY1))
5. L-cysteine + O-phospho-L-homoserine leads to cystathionine + phosphate
6. cystathionine + H₂O leads to homocysteine + NH3 pyruvate (catalysed by STR3)
7. homocysteine + 5-Methyltetrahydropteroyltri-L-glutamate leads to L-Methionine + Tetrahydropteroyltri-L-glutamate (catalysed by MET6)

Gene products (4): MET6, MET3, STR3, MCY1

Small molecules: Sulfite (HMDB0000240), cystathionine (CAS 56-88-2), ATP (CAS 1927-31-7), Sulfate (HMDB0001448), Adenosine phosphosulfate (HMDB0001003), Tetrahydropteroyltri-L-glutamate (CHEBI:17420), homocysteine (CAS 6027-13-0), H₂O (HMDB02111), pyrophosphate (CAS 2466-09-3), O-acetyl-L-serine (CAS 5147-00-2), NH3 pyruvate (PubChem-compound 10129915), O-phospho-L-homoserine (CHEBI:15961), 5-Methyltetrahydropteroyltri-L-glutamate (CHEBI:17614), L-Methionine (HMDB0000696), L-cysteine (CAS 52-90-4), phosphate (CAS 14265-44-2), Oxidized ferredoxin (CHEBI:17908), Reduced ferredoxin (CHEBI:17513), Sulfide (HMDB0000598), acetate (CAS 64-19-7)

Pathway name: Sulfur degradation
Organism: Saccharomyces cerevisiae. WikiPathways WP440.
Classified as: sulfur metabolic pathway; classic metabolic pathway

Yeasts have a requirement for sulfur, which can be assimilated as a sulfate ion. Based on BioCyc.

References:
- Thomas D et al. (1997) Metabolism of sulfur amino acids in Saccharomyces cerevisiae. Microbiol Mol Biol Rev. PMID 9409150